CLA4 (SGD:S000005242)
GO-CAM causal activity model. Organism: Saccharomyces cerevisiae S288C.

Annotated activities:
- CLA4 has kinase activity; input CDC10; input CDC11; input CDC3 [direct assay: PMID 14993234]
- CLA4 acts in negative regulation of gene expression [genetic interaction: PMID 19793923]
- CLA4 acts in sterol import [mutant phenotype: PMID 19793923]
- CLA4 acts in response to pheromone [genetic interaction: PMID 17189484]
- CLA4 acts in peroxisome inheritance [direct assay: PMID 39318281]
- CLA4 acts in septin ring organization [mutant phenotype: PMID 11025657]
- CLA4 acts in negative regulation of transcription by RNA polymerase II (part of negative regulation of sterol import) [mutant phenotype: PMID 19793923]
- CLA4 acts in vacuole inheritance [genetic interaction: PMID 19218422]
- CLA4 acts in regulation of exit from mitosis [mutant phenotype: PMID 12234925]
- CLA4 acts in positive regulation of protein import into nucleus (input FUS2) [mutant phenotype: PMID 22588722]
- CLA4 has protein kinase activity [high throughput direct assay: PMID 16319894]
- CLA4 has protein serine/threonine kinase activity; input FUS2; part of mitotic cell cycle [direct assay: PMID 22588722]
Other statements:
- CLA4 (located in cellular bud) [direct assay: PMID 19218422]
- CLA4 (located in fungal-type vacuole) [direct assay: PMID 19218422]
- CLA4 (located in nucleus) [mutant phenotype: PMID 19793923]